Pathway figure: Recent advances in postoperative pulmonary rehabilitation of patients with non-small cell lung cancer (Review)
Paper: Recent advances in postoperative pulmonary rehabilitation of patients with non-small cell lung cancer (Review). Xue-E Su, et al. Int J Oncol. 2022 Dec;61(6):156. PMC9635865, F1
Candidate Homo sapiens genes, from OCR of the figure and alias matching: PIK3CA, DSP, TERT, WNT3, GSTM1, CTNNB1, MMP9
Candidate Mus musculus genes, from OCR of the figure and alias matching: Pik3ca, Dsp, Tert, Wnt3, Gstm1, Ctnnb1, Mmp9

Caption: Pathogenesis of NSCLC. The pathogenesis of lung cancer is related to smoking, indoor radon exposure, air pollution, chronic lung disease and gene mutations, which act on airway epithelial cells guided by related signaling pathways. EGFR gene mutation is a common mutation in NSCLC, which is one of the most common driver gene mutations in NSCLC in East Asian populations. TP53 is a gene that accounts for >50% of the mutation frequencies in lung cancer. In the EGFR signaling pathway, multiple proteins are associated with tyrosine phosphorylation, the downstream proteins are activated and the associated signaling pathways are RAS-RAF-MAPK and PI3K-AKT. NSCLC, non-small cell lung cancer; EMT, epithelial to mesenchymal transition; CSC, cancer stem cell.
